MNXR155607: Diacylglycerol kinase(16:1(9Z)/14:0)

Reaction: 1,2-Diacyl-sn-glycerol(16:1(9Z)/14:0) + ATP = 1-9-hexadecenoyl-2-tetradecanoyl-sn-glycerol-3-phosphate + ADP
Not balanced or not checked.
Compounds:
- 1,2-Diacyl-sn-glycerol(16:1(9Z)/14:0) (MNXM1091519; biggM:12dgr1619Z140)
- ATP (MNXM3; chebi:30616), C10H12N5O13P3, charge -4, SMILES NC1=NC=NC2=C1N=CN2[C@@H]1O[C@H](COP(=O)([O-])OP(=O)([O-])OP(=O)([O-])[O-])[C@@H](O)[C@H]1O
- 1-9-hexadecenoyl-2-tetradecanoyl-sn-glycerol-3-phosphate (MNXM1093533; biggM:pa1619Z140)
- ADP (MNXM40333; chebi:456216), C10H12N5O10P2, charge -3, SMILES NC1=NC=NC2=C1N=CN2[C@@H]1O[C@H](COP(=O)([O-])OP(=O)([O-])[O-])[C@@H](O)[C@H]1O

The same reaction in each source database:
- BiGG DAGK_HDE_MYRS_c (Diacylglycerol kinase(16:1(9Z)/14:0)): ADP C10H12N5O10P2 + H+ + 1-9-hexadecenoyl-2-tetradecanoyl-sn-glycerol-3-phosphate = ATP C10H12N5O13P3 + 1,2-Diacyl-sn-glycerol(16:1(9Z)/14:0)
